N(4)-\{N-acetyl-beta-D-glucosaminyl-(1->2)-alpha-D-mannosyl-(1->3)-[N-acetyl-beta-D-glucosaminyl-(1->2)-alpha-D-mannosyl-(1->6)]-beta-D-mannosyl-(1->4)-N-acetyl-beta-D-glucosaminyl-(1->4)-[alpha-L-fucosyl-(1->6)]-N-acetyl-beta-D-glucosaminyl\}-L-asparagine (Homo sapiens): relations recorded in Recon X
These relations were computed from reaction records, so a cited paper may support only one of the underlying steps.

N(4)-\{N-acetyl-beta-D-glucosaminyl-(1->2)-alpha-D-mannosyl-(1->3)-[N-acetyl-beta-D-glucosaminyl-(1->2)-alpha-D-mannosyl-(1->6)]-beta-D-mannosyl-(1->4)-N-acetyl-beta-D-glucosaminyl-(1->4)-[alpha-L-fucosyl-(1->6)]-N-acetyl-beta-D-glucosaminyl\}-L-asparagine is produced from GDP-L-fucose(2-) [PMID 14514715].
N(4)-\{N-acetyl-beta-D-glucosaminyl-(1->2)-alpha-D-mannosyl-(1->3)-[N-acetyl-beta-D-glucosaminyl-(1->2)-alpha-D-mannosyl-(1->6)]-beta-D-mannosyl-(1->4)-N-acetyl-beta-D-glucosaminyl-(1->4)-[alpha-L-fucosyl-(1->6)]-N-acetyl-beta-D-glucosaminyl\}-L-asparagine is used to produce UDP(3-) [PMID 9597550].
N(4)-\{N-acetyl-beta-D-glucosaminyl-(1->2)-alpha-D-mannosyl-(1->3)-[N-acetyl-beta-D-glucosaminyl-(1->2)-alpha-D-mannosyl-(1->6)]-beta-D-mannosyl-(1->4)-N-acetyl-beta-D-glucosaminyl-(1->4)-[alpha-L-fucosyl-(1->6)]-N-acetyl-beta-D-glucosaminyl\}-L-asparagine reacts with UDP-D-galactose(2-) [PMID 9597550].